MATN4 (matrilin 4)
Signalling relations curated in SPIKE. Organism: Homo sapiens.

Interacts with: MATN2 (IP) [PMID 16713569]